One subsystem of iAM_Pb448, a genome-scale metabolic model of Plasmodium berghei: 14 reactions and 7 genes.
The model file names no subsystems; reactions are grouped by the subsystem or pathway that their identifiers have in BiGG, VMH, KEGG or MetaCyc, so a group may be only a fragment of its pathway.

1. Adenosylmethionine decarboxylase, EC 4.1.1.50
   S-Adenosyl-L-methionine + H+ -> S-Adenosylmethioninamine + CO2  (cytosol)
   Genes: PBANKA_051690

2. Spermidine synthase, EC 2.5.1.16
   S-Adenosylmethioninamine + Putrescine -> 5-Methylthioadenosine + H+ + Spermidine  (cytosol)
   Genes: PBANKA_091930

3. 2-keto-4-methylthiobutyrate transamination
   2-keto-4-methylthiobutyrate + L-Tyrosine -> 3-(4-Hydroxyphenyl)pyruvate + L-Methionine  (cytosol)
   Genes: PBANKA_030230

4. Carbamoyl-phosphate synthase (glutamine-hydrolysing), EC 6.3.5.5
   2 ATP + L-Glutamine + H2O + Bicarbonate -> 2 ADP + Carbamoyl phosphate + L-Glutamate + 2 H+ + Phosphate  (cytosol)
   Genes: PBANKA_140670

5. 2-keto-4-methylthiobutyrate transamination, EC 2.6.1.57, 2.6.1.5
   2-keto-4-methylthiobutyrate + L-Glutamate -> 2-Oxoglutarate + L-Methionine  (cytosol)
   Genes: PBANKA_030230

6. L erythro 4 Hydroxyglutamate2 oxoglutarate aminotransferase, EC 2.6.1.23
   2-Oxoglutarate + L erythro 4 Hydroxyglutamate -> 4 Hydroxy 2 oxoglutarate + L-Glutamate  (cytosol)
   Genes: PBANKA_030230

7. Ornithine transaminase, EC 2.6.1.13
   2-Oxoglutarate + Ornithine <-> L-Glutamate 5-semialdehyde + L-Glutamate  (cytosol)
   Genes: PBANKA_010740

8. L-glutamate 5-semialdehyde dehydratase (spontaneous)
   L-Glutamate 5-semialdehyde <-> 1-Pyrroline-5-carboxylate + H2O + H+  (cytosol)

9. Pyrroline-5-carboxylate reductase(nadh), EC 1.5.1.2, 1.5.99.8
   1-Pyrroline-5-carboxylate + 2 H+ + NADH <-> NAD+ + L-Proline  (cytosol)
   Genes: PBANKA_113420

10. Pyrroline-5-carboxylate reductase, EC 1.5.1.2
   1-Pyrroline-5-carboxylate + 2 H+ + NADPH <-> NADP+ + L-Proline  (cytosol)
   Genes: PBANKA_113420

11. N-acetylglutamate synthase, EC 2.3.1.1
   Acetyl-CoA + L-Glutamate -> N-Acetyl-L-glutamate + CoA + H+  (cytosol)
   Genes: PBANKA_020410

12. Ornithine Decarboxylase, EC 4.1.1.17
   H+ + Ornithine -> CO2 + Putrescine  (cytosol)
   Genes: PBANKA_051690

13. Trans-4-Hydroxy-L-proline:NAD+ 5-oxidoreductase Arginine and proline metabolism EC:1.5.1.2, EC 1.5.1.12
   Trans 4 Hydroxy L proline + NAD+ <-> L 1 Pyrroline 3 hydroxy 5 carboxylate + 2 H+ + NADH  (cytosol)
   Genes: PBANKA_113420

14. L hydroxyproline reductase  NADP, EC 1.5.1.2, 1.5.1.12
   L 1 Pyrroline 3 hydroxy 5 carboxylate + 2 H+ + NADPH <-> Trans 4 Hydroxy L proline + NADP+  (cytosol)
   Genes: PBANKA_113420

Subsystem: Arginine and proline metabolism